A mathematical model

Component Y
  values: k1 = 0.024 first order rate constant
  d(Y)/dtime = k1 - (k2 * Y + k3 * Y * C)
Component M
  d(M)/dtime = kcdc25 * preMPF + k3 * Y * C - (k2 * M + kwee * M)
Component preMPF
  d(preMPF)/dtime = kwee * M - (k2 * preMPF + kcdc25 * preMPF)
Component Cdc25P
  values: k25 = 18 first order rate constant, Km25 = 0.1, k25r = 0.8 first order rate constant, Km25r = 1
  d(Cdc25P)/dtime = k25 * M * Cdc25 / (Km25 + Cdc25) - k25r * Cdc25P / (Km25r + Cdc25P)
  k25r = p * k25ro
Component Wee1
  values: kw = 18 first order rate constant, Kmw = 0.1, kwr = 0.8 first order rate constant, Kmwr = 1
  d(Wee1)/dtime = kw * M * Wee1 / (Kmw + Wee1) + kwr * Wee1P / (Kmwr + Wee1P)
  kwr = p * kwro
Component IEP
  values: kie = 4.5 first order rate constant, Kmie = 0.01, kier = 0.34 first order rate constant, Kmier = 0.01
  d(IEP)/dtime = kie * M * IE / (Kmie + IE) - kier * IEP / (Kmier + IEP)
Component APC_
  values: kap = 0.3 first order rate constant, Kmap = 0.01, kapr = 0.3 first order rate constant, Kmapr = 1
  d(APC_)/dtime = kap * IEP * APC / (Kmap + APC) + kapr * APC_ / (Kmapr + APC_)
Component C
  C = Cdc2tot - (M + preMPF)
Component Cdc25
  Cdc25 = Cdc25tot - Cdc25P
Component Wee1P
  Wee1P = Wee1tot - Wee1
Component IE
  IE = IEtot - IEP
Component APC
  APC = APCtot - APC_
Component p
  values: R = 1, s = 0.021, q = 1
  p = s * R + q
Component kinetic_parameters
  values: k3 = 1.15 first order rate constant, V2 = 0.01 first order rate constant, V2_ = 0.6 first order rate constant, V25 = 0.04 first order rate constant, V25_ = 0.4 first order rate constant, Vwee = 0.025 first order rate constant, Vwee_ = 2.5 first order rate constant
  kcdc25 = V25 * Cdc25 + V25_ * Cdc25P
  k2 = V2 * APC + V2_ * APC_
  kwee = Vwee * Wee1P + Vwee_ * Wee1

This is Mathematical Model for the Early Development of the Sea Urchin Embryo (CellML model).

Publication: PMID 10824420

This model is not currently functional (overconstrained).
During normal mitotic cell division, eukaryotic cells will replicate their DNA during the S-phase of the cell cycle, and then divide during the M-phase. S and M phases are temporally separated by gaps, called the G1 and G2 phases respectively. However, in early development, when the main aim of embryo is to increase cell number by a series of rapid cell divisions, the cell cycle has a number of unique features:
interdivision time is short and nearly constant;
S and M phases alternate in time without intervening G1 or G2 phases;
cell division is nearly synchronous and most cells take part;
and the nucleocytoplasmic ration (NCR) of cells increases dramatically.
It is believed that the NCR controls the cell cycle characteristics during the early stages of devlopment. This idea has been incorporated into the following mathematical model of early devlopmental cell cycle control.
The molecular components involved in mitotic control have been studied extensively in the last decade, and a control system, common to all eukaryotes, has been elucidated. This has been the subject of several mathematical models, including models which use budding yeast as the experimental organism:
Modelling the control of DNA replication in fission yeast, Novak and Tyson, 1997
Mathematical Model of the Fission Yeast Cell Cycle, Novak et al., 1998
Chen et al., Modelling the Budding Yeast Cell Cycle, 2000
Ciliberto et al. Modelling the Morphogenesis Checkpoint in the Budding Yeast Cell Cycle, 2003
and those which use the Xenopus oocyte and embryo: Ciliberto et al. A Kinetic Model of the Cyclin E/Cdk2 Developmental Timer in Xenopus laevis embryos, 2003.
In the Ciliberto and Tyson 2000 publication described here, the authors develop a mathematical model based on the molecular interactions underlying early embryonic cell cycle control (see below). By introducing the NCP ratio into the molecular mechanism, through model simulations the authors were able to reproduce many of the physiological features of early sea urchin development. Since the cell cycle controls appear to be common to all eukaryotes, this model can also potentially be applied to other species.
The model has been described here in CellML (the raw CellML description of the Ciliberto and Tyson 2000 model can be downloaded in various formats as described in ).
The complete original paper reference is cited below:
Mathematical Model for Early Development of the Sae Urchin Embryo, Andrea Ciliberto and John J. Tyson, 2000, Bulletin of Mathematical Biology , 62, 37-59. (A PDF version of the article is available to subscribers on the Bulletin of Mathematical Biology website.) PubMed ID: 10824420